glycogen synthase (Glycogen synthase, glgA, UniProt P0A6U8)

Organism: Escherichia coli K-12
EC: 2.4.1.21

Function:
Involved in biosynthetic process. Synthesizes alpha-1,4-glucan chains using ADP-glucose.

Reactions catalysed:
ADP-glucose + Amylose <=> Amylose + Adenosine diphosphate